Pathway figure: Treatment of myocardial interstitial fibrosis in pathological myocardial hypertrophy
Paper: Treatment of myocardial interstitial fibrosis in pathological myocardial hypertrophy. Fuyu Zhu, et al. Front Pharmacol. 2022;13:1004181. PMC9561344, F1
Automatic matches of the figure's words to Homo sapiens gene names (unchecked): RHOA, TGFBR1, SMAD3, SMAD2, SMAD4, CCL2
Automatic matches of the figure's words to Mus musculus gene names (unchecked): Rhoa, Tgfbr1, Smad3, Smad2, Smad4, Ccl2

Caption: Major signalling pathways involved in the activation of cardiac fibroblasts. In response to increased mechanical stress and to cardiac injury, inflammatory signalling cascades (triggered by cytokines and chemokines), mechanosensitive mechanisms (mediated by integrins and ion channels), and neurohumoral pathways (such as renin-angiotensin-aldosterone system) can activate fibroblasts into extracellular matrix-synthesizing myofibroblasts. Among them, TGF-β is the main regulator of fibrogenesis through SMAD-dependent pathway and none-canonical signal cascade. Ang II also plays an important role in cardiac fibrosis, which activates profibrotic cascades, such as TGF- β/SMAD, ERK1/2, AKT and MAPK. AT1R, type 1 angiotensin II receptor; CCL2, CC- chemokine ligand 2; CCR, CC- chemokine receptor; ERK, extracellular-signal- regulated kinase; FAK, focal adhesion kinase; IL-11RA, IL-11 receptor subunit- α; MAPK, mitogen-activated protein kinase; MR, mineralocorticoid receptor; PI3K, phosphoinositide 3-kinase; RHOA, transforming protein RHOA; TAK1, TGFβ-activated kinase 1; TGFβR1, TGFβ receptor type 1.
